Data on one enzyme class from the literature (BRENDA)
Reaction: malonyl-CoA + 5 (2S)-methylmalonyl-CoA + 5 NADPH + 5 H+ = 10-deoxymethynolide + 6 CoA + 6 CO2 + 5 NADP+ + 2 H2O

Reaction and mechanism:
- malonyl-CoA + 5 (2S)-methylmalonyl-CoA + 5 NADPH + 5 H+ = 10-deoxymethynolide + 6 CoA + 6 CO2 + 5 NADP+ + 2 H2O (electron cryo-microscopy (cryo-EM) structures of a full-length polyketide synthase module in three key biochemical states of its catalytic cycle reveals the dynamics of the intramodule acyl carrier protein for sequential binding to catalytic domains within the reaction chamber, and for transferring the elongated and processed polyketide substrate to the next module in the polyketide synthase pathway. During the enzymatic cycle the ketoreductase domain undergoes dramatic conformational rearrangements that enable optimal positioning for reductive processing of the acyl carrier protein-bound polyketide chain elongation intermediate); Streptomyces venezuelae [Whicher 2014]

Natural substrates and products:
- malonyl-CoA + 5 (2S)-methylmalonyl-CoA + 5 NADPH + 5 H+ -> 10-deoxymethynolide + 6 CoA + 6 CO2 + 5 NADP+ + 2 H2O (the product 10-deoxymethynolide is an intermediate in the biosynthesis of methymycin); Streptomyces venezuelae [Lu 2002]

Substrates and products:
- by modification of the type of hexaketide ester employed, product formation may be controled with greater than 10:1 selectivity for either full module catalysis, leading to a 14-membered macrolactone, or direct cyclization to a 12-membered ring; Streptomyces venezuelae, Streptomyces venezuelae ATCC 15439 [Hansen 2015]
- despite clear similarities in biochemistry and underlying module organization the picromycin synthase modules 5+TE(thioesterase) and 6+TE(thioesterase) show clear differences in substrate specificity and tolerance; Streptomyces venezuelae, Streptomyces venezuelae ATCC 15439 [Yin 2003]
- (3R,4R,5E,8R,10S,11S,12R)-3-hydroxy-4,8,10,12-tetramethyl-11-[[(2-nitrophenyl)methoxy]methoxy]-13-(phenylsulfanyl)tridec-5-en-7-one + methylmalonyl N-acetylcysteamine -> ?; Streptomyces venezuelae, Streptomyces venezuelae ATCC 15439 [Hansen 2015]
- (E)-(2S,4R,8R,9R)-S-2-acetamidoethyl 9-hydroxy-2,4,8-trimethyl-5-oxoundec-6-enethioate + (2S)-methylmalonyl-CoA + NADPH + H+ -> 10-deoxymethynolide + ? (pikromycin modules PikAIII and PikAIV generate the 12-membered ring macrocycle most efficiently when engaged in their native protein-protein interaction. PikAIV adopts an alternative conformation that enables the terminal thioesterase domain to directly off-load the PikAIII-bound hexaketide intermediate for macrocyclization); Streptomyces venezuelae [Kittendorf 2007]
- (E)-(2S,4R,8R,9R)-S-2-acetamidoethyl 9-hydroxy-2,4,8-trimethyl-5-oxoundec-6-enethioate + (2S)-methylmalonyl-CoA + NADPH + H+ -> 10-deoxymethynolide + ? (the engineered polyketide synthase PikAIII-TE(thioesterase domain) fusion protein accepts and processes the pentaketide to produce 10-deoxymethynolide as the sole product. The polyketide synthase PikAIII/polyketide synthase PikAIV complex processes the pentaketide to produce 10-deoxymethynolide and narbonolide. After incubation of the hexaketide with polyketide synthase PikAIII-TE(thioesterase domain) fusion protein in both the presence and absence of NADPH, no product formation is observed); Streptomyces venezuelae, Streptomyces venezuelae ATCC 15439 [Aldrich 2005]
- malonyl-CoA + 5 (2S)-methylmalonyl-CoA + 5 NADPH + 5 H+ -> 10-deoxymethynolide + 6 CoA + 6 CO2 + 5 NADP+ + 2 H2O (the enzyme also produces narbonolide (see EC 2.3.1.240, narbonolide synthase). The enzyme has 29 active sites arranged in four polypeptides (pikAI - pikAIV) with a loading domain, six extension modules and a terminal thioesterase domain. Each extension module contains a ketosynthase (KS), keto reductase (KR), an acyltransferase (AT) and an acyl-carrier protein (ACP). Not all active sites are used in the biosynthesis); Streptomyces venezuelae [Lu 2002]
- methylmalonyl-N-acetylcysteamine + S-phenyl (2S,4R,6E,8R,9R)-9-hydroxy-2,4,8-trimethyl-5-oxoundec-6-enethioate -> 3-dehydro-10-deoxymethynolide + 10-deoxymethynolide + CoA + CO2 + NADP+ + H2O (product: products formed by chimeric polyketide synthase construcuts); Streptomyces venezuelae, Streptomyces venezuelae ATCC 15439 [Chemler 2015]
- N-(2-[[(2R,3S,4S,6R,8E,10R,11R)-11-hydroxy-2,4,6,10-tetramethyl-3-[[(2-nitrophenyl)methoxy]methoxy]-7-oxotridec-8-en-1-yl]sulfanyl]ethyl)acetamide + methylmalonyl N-acetylcysteamine -> ?; Streptomyces venezuelae, Streptomyces venezuelae ATCC 15439 [Hansen 2015]

Cofactors:
- enzyme utilizes an oxidized quinone as co-factor; Streptomyces venezuelae [Chemler 2015, Hansen 2015, Li 2015]

KM:
- both PikAIV(DELTAAT) and PikAIV(DELTAACP) display similar apparent kcat values for 10-deoxymethynolide production, which are approximately 2fold lower than the calculated kcat from wild-type PikAIII and PikAIV. Likewise, both PikAIV mutants display similar apparent KM values that are also reduced 2fold when compared to the KM from PikAIII and PikAIV. The equivalent decrease in the apparent kinetic parameters for both mutants results in a specificity constant (kcat/KM) that is comparable to wild-type, further emphasizing the non-critical role of these catalytic domains in 10-deoxymethynolide production. Both PikAIII(DELTADock) (partial deletions of PikAIII C-terminal domain) and PikAIV(DELTADock) (partial deletion of PikAIV N-terminal docking domains) display apparent kcat values (0.044/min and 0.053/min), which are significantly decrease relative to the kcat observed with wild-type PikAIII and PikAIV. The apparent KM values for PikAIII(DELTADock) and PikAIV (DELTADock) decrease 35 fold compared to wild-type, resulting in specificity constants (kcat/KM) that are 14fold and 8fold lower, respectively. Combining PikAIII(DELTADock) and PikAIV(DELTADock) together do not result in an additional rate decrease. The kinetic parameters are comparable to those obtained when either truncated monomodule is paired with its wild-type partner; Streptomyces venezuelae [Kittendorf 2007]
- steady state kinetic parameters for diketides with wild-type and mutant thioesterase domain of methymycin/picromycin synthase; Streptomyces venezuelae [Lu 2002]
- 0.25 mM for (E)-(2S,4R,8R,9R)-S-2-acetamidoethyl 9-hydroxy-2,4,8-trimethyl-5-oxoundec-6-enethioate (pH 7.2, 30°C, KM-value for activity with the polyketide synthase PikAIII/polyketide synthase PikAIV complex in formation of 10-deoxymethynolide); Streptomyces venezuelae [Aldrich 2005]

kcat:
- steady state kinetic parameters for diketides with wild-type and mutant thioesterase domain of methymycin/picromycin synthase; Streptomyces venezuelae [Lu 2002]
- 0.05 s-1 for (E)-(2S,4R,8R,9R)-S-2-acetamidoethyl 9-hydroxy-2,4,8-trimethyl-5-oxoundec-6-enethioate (pH 7.2, 30°C, kcat for activity with the polyketide synthase PikAIII/polyketide synthase PikAIV complex in formation of 10-deoxymethynolide); Streptomyces venezuelae [Aldrich 2005]

kcat/KM:
- steady state kinetic parameters for diketides with wild-type and mutant thioesterase domain of methymycin/picromycin synthase; Streptomyces venezuelae [Lu 2002]
- 0.2 mM-1 s-1 for (E)-(2S,4R,8R,9R)-S-2-acetamidoethyl 9-hydroxy-2,4,8-trimethyl-5-oxoundec-6-enethioate (pH 7.2, 30°C, kcat/Km-value for activity with the polyketide synthase PikAIII/polyketide synthase PikAIV complex in formation of 10-deoxymethynolide); Streptomyces venezuelae [Aldrich 2005]

Function:
- metabolism (the enzyme is involved in the biosynthesis of methymycin); Streptomyces venezuelae [Lu 2002]
- physiological function (in modular type I polyketide synthases the presence of the three processing domains, i.e. ketoreductase (KR), dehydratase (DH), and enoylreductase (ER), are varied in each module, leading to a fully reduced, partially reduced, or unreduced segment on the polyketide chain. Dehydratase PikDH2 converts D-alcohol substrates to trans-olefin products. The reaction is reversible with equilibrium constants ranging from 1.2 to 2. The enzyme activity is robust, and PikDH2 can be used for the chemoenzymatic synthesis of unsaturated triketide products. PikDH2 shows remarkably strict substrate specificity and is unable to turn over substrates that are epimeric at the beta-, gamma-, or delta-position); Streptomyces venezuelae [Li 2015]

Variants:
- PikAI is a multimodular component of the pikromyin polyketide synthase and houses both the loading domain and the first two extension modules, joined by short intraprotein linkers. PikAI can be separated into two proteins at either of these linkers, only when matched pairs of docking domains from a heterologous modular phoslactomycin polyketide synthase are used in place of the intraprotein linker. In both cases the yields of pikromycin produced by the Streptomyces venezuelae mutant are 50% of that of a Streptomyces venezuelae strain expressing the native trimodular PikAI. This observation provides evidence that such separations do not dramatically impact the efficiency of the entire in vivo biosynthetic process. Expression of module 2 as a monomodular protein fused to a heterologous N-terminal docking domain is also observed to give almost a tenfold improvement in the in vivo generation of pikromycin from a synthetic diketide intermediate. These results demonstrate the utility of docking domains to manipulate biosynthetic processes catalyzed by modular polyketide synthases and the quest to generate novel polyketide products; Streptomyces venezuelae [Yan 2009]
- multimodular separation can lead to only a modest decrease in the overall production of the final polyketide production. PikAI is a multimodular component of the pikromyin polyketide synthase and houses both the loading domain and the first two extension modules, joined by short intraprotein linkers. PikAI can be separated into two proteins at either of these linkers, only when matched pairs of docking domains from a heterologous modular phoslactomycin PKS are used in place of the intraprotein linker. In both cases the yields of pikromycin produced by the Streptomyces venezuelae mutant are 50% of that of a Streptomyces venezuelae strain expressing the native trimodular PikAI. Expression of module 2 as a monomodular protein fused to a heterologous N-terminal docking domain is also observed to give almost a tenfold improvement in the in vivo generation of pikromycin from a synthetic diketide intermediate; Streptomyces venezuelae [Yan 2009]

Subunits:
- pikromyin polyketide synthase is comprised of a loading module and six extension modules. PikAI is a multimodular component of this pikromyin polyketide synthase and houses both the loading domain and the first two extension modules, joined by short intraprotein linkers; Streptomyces venezuelae [Yan 2009]
- the enzyme is a multifunctional, modular polyketide synthase; Streptomyces venezuelae [Yin 2003]

pH optimum:
- pH-dependence of the hydrolysis of thioesters by the thioesterase domain of methymycin/picromycin synthase with diketides; Streptomyces venezuelae [Lu 2002]
- 7.2 (assay at); Streptomyces venezuelae [Kittendorf 2007, Aldrich 2005]

Temperature optimum:
- 30 °C (assay at); Streptomyces venezuelae [Kittendorf 2007, Yin 2003, Aldrich 2005]

Cloning:
- expression in Escherichia coli; Streptomyces venezuelae [Whicher 2014]
- expression in Streptomyces venezuelae; Streptomyces venezuelae [Chemler 2015]
- expression of functional polyketide synthase modules in Escherichia coli; Streptomyces venezuelae [Yin 2003]
- overexpression of pikromycin modules PikAIII and PIkAIV in Escherichia coli; Streptomyces venezuelae [Kittendorf 2007]
- the picromycin/methymycin PKS genes (pikAI, PikAII, PikAIII, PikAIV and pikAV) are functionally expressed in the heterologous host Streptomyces lividans, resulting in production of both narbonolide and 10-deoxymethynolide; Streptomyces venezuelae [Tang 1999]
- the thioesterase domain of the methymycin/picromycin synthase (PICS) is functionally expressed in Escherichia coli; Streptomyces venezuelae [Lu 2002]

Application:
- synthesis (substrate engineering approaches to control the catalytic cycle of a full polykeitde synthase module harboring multiple domains. Using alternatively activated native hexaketide substrates, product formation may be controled with greater than 10:1 selectivity for either full module catalysis, leading to a 14-membered macrolactone, or direct cyclization to a 12-membered ring); Streptomyces venezuelae [Hansen 2015]
- synthesis (versatile method for generating and identifying functional chimeric PKS enzymes for synthesizing custom macrolactones and macrolides. PKS genes from the pikromycin and erythromycin pathways are hybridized in Saccharomyces cerevisiae to generate hybrid libraries. Streptomyces venezuelae strains that expressed active chimeric enzymes with new functionality are capable of producing engineered macrolactones); Streptomyces venezuelae [Chemler 2015]

Enzyme: EC 2.3.1.239: 10-deoxymethynolide synthase.
Class: Transferases > Acyltransferases > Transferring groups other than aminoacyl groups
Synonyms: methymycin/picromycin polyketide synthase, picromycin/methymycin PKS, picromycin/methymycin polyketide synthase, PICS, PikAI, PikAIII, PikAIV, pikromycin PKS, pikromycin polyketide synthase, type I polyketide synthase PikAIV
BRENDA pathways: macrolide antibiotic biosynthesis
KEGG pathways: Biosynthesis of 12-, 14- and 16-membered macrolides; Biosynthesis of secondary metabolites
MetaCyc pathways: methymycin, neomethymycin and novamethymycin biosynthesis
Protein:
- Streptomyces venezuelae, Streptomyces venezuelae ATCC 15439 [Lu 2002, Chemler 2015, Hansen 2015, Li 2015]
- pikAI (Q9ZGI5), pikAII (Q9ZGI4), pikAIII (Q9ZGI3), pikAIV (Q9ZGI2), pikAV (Q9ZGI1) (Q9ZGI5: type I polyketide synthase PikAI, Q9ZGI4: type I polyketide synthase PikAII, Q9ZGI3: type I polyketide synthase PikAIII, Q9ZGI2: type I polyketide synthase PikAIV, Q9ZGI1: thioesterase II PikAV. Multifunctional, modular enzyme); Streptomyces venezuelae, Streptomyces venezuelae ATCC 15439 [Kittendorf 2007, Tang 1999, Yan 2009, Yin 2003, Aldrich 2005, Whicher 2014]
Names used:
- methymycin/picromycin polyketide synthase; Streptomyces venezuelae [Lu 2002]
- picromycin/methymycin PKS; Streptomyces venezuelae [Tang 1999]
- picromycin/methymycin polyketide synthase; Streptomyces venezuelae [Tang 1999, Yin 2003]
- PICS; Streptomyces venezuelae [Lu 2002]
- PikAI; Streptomyces venezuelae [Li 2015]
- PikAIII; Streptomyces venezuelae [Chemler 2015]
- PikAIV; Streptomyces venezuelae [Chemler 2015]
- pikromycin polyketide synthase; Streptomyces venezuelae [Kittendorf 2007, Yan 2009]
- type I polyketide synthase PikAIV; Streptomyces venezuelae [Hansen 2015]

References:
[Lu 2002] Lu, H.; Tsai, S.; Khosla, C.; Cane, D. Expression, site-directed mutagenesis, and steady state kinetic analysis of the terminal thioesterase domain of the methymycin/picromycin polyketide synthase (2002), Biochemistry, 41, 12590-12597.
[Kittendorf 2007] Kittendorf, J.D.; Beck, B.J.; Buchholz, T.J.; Seufert, W.; Sherman, D.H. Interrogating the molecular basis for multiple macrolactone ring formation by the pikromycin polyketide synthase (2007), Chem. Biol., 14, 944-954.
[Tang 1999] Tang, L.; Fu, H.; Betlach, M.C.; McDaniel, R. Elucidating the mechanism of chain termination switching in the picromycin/methymycin polyketide synthase (1999), Chem. Biol., 6, 553-558.
[Yan 2009] Yan, J.; Gupta, S.; Sherman, D.H.; Reynolds, K.A. Functional dissection of a multimodular polypeptide of the pikromycin polyketide synthase into monomodules by using a matched pair of heterologous docking domains (2009), ChemBioChem, 10, 1537-1543.
[Yin 2003] Yin, Y.; Lu, H.; Khosla, C.; Cane, D.E. Expression and kinetic analysis of the substrate specificity of modules 5 and 6 of the picromycin/methymycin polyketide synthase (2003), J. Am. Chem. Soc., 125, 5671-5676.
[Aldrich 2005] Aldrich, C.C.; Beck, B.J.; Fecik, R.A.; Sherman, D.H. Biochemical investigation of pikromycin biosynthesis employing native penta- and hexaketide chain elongation intermediates (2005), J. Am. Chem. Soc., 127, 8441-8452.
[Whicher 2014] Whicher, J.R.; Dutta, S.; Hansen, D.A.; Hale, W.A.; Chemler, J.A.; Dosey, A.M.; Narayan, A.R.; Hakansson, K.; Sherman, D.H.; Smith, J.L.; Skiniotis, G. Structural rearrangements of a polyketide synthase module during its catalytic cycle (2014), Nature, 510, 560-564.
[Chemler 2015] Chemler, J.A.; Tripathi, A.; Hansen, D.A.; ONeil-Johnson, M.; Williams, R.B.; Starks, C.; Park, S.R.; Sherman, D.H. Evolution of efficient modular polyketide synthases by homologous recombination (2015), J. Am. Chem. Soc., 137, 10603-10609.
[Hansen 2015] Hansen, D.A.; Koch, A.A.; Sherman, D.H. Substrate controlled divergence in polyketide synthase catalysis (2015), J. Am. Chem. Soc., 137, 3735-3738.
[Li 2015] Li, Y.; Dodge, G.J.; Fiers, W.D.; Fecik, R.A.; Smith, J.L.; Aldrich, C.C. Functional characterization of a dehydratase domain from the pikromycin polyketide synthase (2015), J. Am. Chem. Soc., 137, 7003-7006.